Organism: Fervidobacterium nodosum (strain ATCC 35602 / DSM 5306 / Rt17-B1)

Sub-pathway: isopentenyl diphosphate from 1-deoxy-D-xylulose 5-phosphate
Step 1 of 6: 1-deoxy-D-xylulose 5-phosphate reductoisomerase, gene dxr (Fnod_0950), UniProt A7HLL7, EC 1.1.1.267
  1-deoxy-D-xylulose 5-phosphate + NADPH + H(+) => 2-C-methyl-D-erythritol 4-phosphate + NADP(+) [RHEA:13717]
  Cofactors: Mg(2+), Mn(2+)
  Evidence for the pathway: by sequence model
Step 3 of 6: 4-diphosphocytidyl-2-C-methyl-D-erythritol kinase, gene ispE (Fnod_1663), UniProt A7HNL5, EC 2.7.1.148
  4-CDP-2-C-methyl-D-erythritol + ATP = 4-CDP-2-C-methyl-D-erythritol 2-phosphate + ADP + H(+) [RHEA:18437]
  Evidence for the pathway: by sequence model

Pathway: isopentenyl diphosphate biosynthesis via DXP pathway (isoprenoid biosynthesis) in Fervidobacterium nodosum (strain ATCC 35602 / DSM 5306 / Rt17-B1).
